Cd79a (MGI:MGI:101774)
GO-CAM causal activity model. Organism: Mus musculus.

Annotated activities:
- Cd79a acts causally upstream of or within B cell receptor signaling pathway [direct assay: PMID 1373499]
- Cd79a acts causally upstream of or within B cell receptor signaling pathway (occurs in B cell) [direct assay: PMID 8626447]
- Cd79a has protein binding; input Cd79b [physical interaction: PMID 1373499]
- Cd79a has protein binding; input Syk; occurs in B cell [physical interaction: PMID 8626447]
- Cd79a has protein binding; input Cd79b; occurs in B cell [physical interaction: PMID 8626447]
Other statements:
- Cd79a (located in external side of plasma membrane) [direct assay: PMID 1373499]
- Cd79a (located in multivesicular body) [direct assay: PMID 11854359]
- Cd79a (part of B cell receptor complex (part of B cell)) [direct assay: PMID 8626447]
- Cd79a (part of B cell receptor complex) [direct assay: PMID 1373499]